PPBP: innate immunity interactions
Curated in InnateDB. Organism: Homo sapiens.

Cleavage reaction involving MMP12 and PPBP (protein cleavage; MMP12 as enzyme, PPBP as enzyme target). protease assay, PMID 18660381
Cleavage reaction involving PPBP and MMP1 (protein cleavage; MMP1 as enzyme, PPBP as enzyme target). protease assay, PMID 18660381
Cleavage reaction involving PPBP and MMP9 (protein cleavage; MMP9 as enzyme, PPBP as enzyme target). protease assay, PMID 18660381
IL7R interacts with PPBP (physical association). anti bait coimmunoprecipitation, CD4-positive helper T cell, PMID 20167604
PPBP interacts with CXCR2 (physical association). experimental interaction detection, PMID 8550564; biochemical, PMID 8702798; competition binding, kidney cell line, PMID 9126332
PPBP physically associates with PPBP (physical association). cross-linking study, PMID 8195702
PPBP physically interacts with CXCR2 (physical interaction). competition binding, embryonic kidney cell line, PMID 8702798